Automatic matches of the figure's words to Homo sapiens gene names (unchecked): TNFRSF1A, TRAF6, UQCRFS1, RIPK1, RALBP1, KRR1, OTUB2, IKBKG, NFKB1

Caption: Binding of cytokines to their receptors on islet cells activates a number of signaling pathways including transcription nuclear factor-κB (NF-κB) through ubiquitination of elements, which should provoke cytokine-induced cell death. The pathway, however, might be modified by de-ubiquitinating elements, such as OTUB2. This modifier executes remodeling of the damaged islet cells. IκB, inhibitor of κB; IL-R, receptor for interleukins; OTUB2, otubain 2; NEMO, nuclear factor-κB essential modulator; RIP1, receptor-interacting protein 1; TNF-R, receptor for tumor necrosis factor superfamily; TRAF, TNF receptor-associated factor; Ub, ubiquitin.
Paper: High-throughput screening of small interfering ribonucleic acid identifies important modulators in islet dysfunction and apoptosis. Masami Nemoto, et al. J Diabetes Investig. 2015 Jul;6(4):390-392. PMC4511297, F1
Pathway figure: Binding of cytokines to their receptors on islet cells activates a number of signaling pathways including transcription nuclear factorKB (NFKB) through ubiquitination of elements, which should provoke cytokine-induced cell death
